MIR18A (Homo sapiens): relations recorded in Comparative Toxicogenomics Database

MIR18A is affected by 2,3,7,8-tetrachlorodibenzodioxine [PMID 30096437]; Arsenic Trioxide [PMID 22072212]; Radon [PMID 23294299]; Silver [PMID 26551752]; all-trans-retinoic acid [PMID 23284745]; biphenyl-4-amine [PMID 24857880]; butanal [PMID 26079696]; cadmium dichloride [PMID 20145152]; carbamazepine [PMID 29644860]; cyclosporin A [PMID 27989131]; doxorubicin [PMID 34648132]; formaldehyde [PMID 21147603]; hydroquinone [PMID 28733890]; lamotrigine [PMID 29644860]; lead(0) [PMID 35367965]; paracetamol [PMID 28545106]; piperacillin [PMID 29644860]; sodium arsenite [PMID 28972549, 34032870]; sulfamethoxazole [PMID 29644860]; valproic acid [PMID 29154799].